glycine/sarcosine/dimethylglycine N-methyltransferase
Rhea reaction RHEA:32475

Enzyme classification: EC 2.1.1.162, glycine/sarcosine/dimethylglycine N-methyltransferase
Equation: glycine + 3 S-adenosyl-L-methionine = glycine betaine + 3 S-adenosyl-L-homocysteine + 3 H(+)
Left side:
- glycine [glycine zwitterion]: CHEBI:57305; formula C2H5NO2, charge 0; SMILES [NH3+]CC(=O)[O-]
- 3 x S-adenosyl-L-methionine [S-adenosyl-L-methionine zwitterion]: CHEBI:59789; formula C15H23N6O5S, charge 1; SMILES C[S+](CC[C@H]([NH3+])C(=O)[O-])C[C@H]1O[C@@H](n2cnc3c(N)ncnc32)[C@H](O)[C@@H]1O
Right side:
- glycine betaine: CHEBI:17750; formula C5H11NO2, charge 0; SMILES C[N+](C)(C)CC(=O)[O-]
- 3 x S-adenosyl-L-homocysteine [S-adenosyl-L-homocysteine zwitterion]: CHEBI:57856; formula C14H20N6O5S, charge 0; SMILES Nc1ncnc2c1ncn2[C@@H]1O[C@H](CSCC[C@H]([NH3+])C(=O)[O-])[C@@H](O)[C@H]1O
- 3 x H(+) [hydron]: CHEBI:15378; formula H, charge 1; SMILES [H+]
Reaction SMILES (left to right): [NH3+]CC(=O)[O-].C[S+](CC[C@H]([NH3+])C(=O)[O-])C[C@H]1O[C@@H](N2C=NC3=C2N=CN=C3N)[C@H](O)[C@@H]1O.C[S+](CC[C@H]([NH3+])C(=O)[O-])C[C@H]1O[C@@H](N2C=NC3=C2N=CN=C3N)[C@H](O)[C@@H]1O.C[S+](CC[C@H]([NH3+])C(=O)[O-])C[C@H]1O[C@@H](N2C=NC3=C2N=CN=C3N)[C@H](O)[C@@H]1O>>C[N+](C)(C)CC(=O)[O-].NC1=NC=NC2=C1N=CN2[C@@H]1O[C@H](CSCC[C@H]([NH3+])C(=O)[O-])[C@@H](O)[C@H]1O.NC1=NC=NC2=C1N=CN2[C@@H]1O[C@H](CSCC[C@H]([NH3+])C(=O)[O-])[C@@H](O)[C@H]1O.NC1=NC=NC2=C1N=CN2[C@@H]1O[C@H](CSCC[C@H]([NH3+])C(=O)[O-])[C@@H](O)[C@H]1O.[H+].[H+].[H+]
Status: approved, chemically balanced.
Cross-references: MetaCyc RXN-13406; KEGG R10062
Comment: Multi-step reaction: RHEA:19937 + RHEA:15453 + RHEA:10072

Literature: PMID:17098399
